Pabpc4 (MGI:MGI:2385206)
Organism: Mus musculus
Type: Gene Ontology causal activity model

Annotated activities:
- Pabpc4 has mRNA binding [PMID 24469397]
- Pabpc4 acts causally upstream of or within myeloid cell development [PMID 24469397]
- Pabpc4 acts causally upstream of or within regulation of mRNA stability [PMID 24469397]
- Pabpc4 has not poly(C) RNA binding [GO_REF:0000008]
- Pabpc4 has poly(A) binding [GO_REF:0000008]
- Pabpc4 has poly(U) RNA binding [GO_REF:0000008]
Other statements:
- Pabpc4 (located in cytoplasm) [GO_REF:0000008]
- Pabpc4 (located in cytoplasmic stress granule) [GO_REF:0000008]
- Pabpc4 (located in nucleus) [GO_REF:0000008]